# Bupivacaine and epinephrine
KEGG drug D11569
Also called: Vivacaine (TN); Marcaine (TN)

## Properties
Component: Bupivacaine hydrochloride, (Epinephrine | Epinephrine hydrochloride | Epinephrine bitartrate)

## Efficacy
Anesthetic (local, topical, dental)

## Products
BUPIVACAINE HYDROCHLORIDE (Hospira); BUPIVACAINE HCI AND EPINEPHRINE (HF Acquisition Co LLC)

## Comment
Product: D11569<US>

## Cross-references
PubChem: 384585544
